Possible Homo sapiens genes, matched automatically to the figure's text: RHBDF2, GRPEL1, PSD4

Caption: Scheme of the Synthesis and Assembly of Rubisco in Tobacco Transformants with a Plastid Transgene Expressing the Small Subunit Precursor (pre-SSu).The dashed arrows indicate steps that may be rate limiting for the production of chloroplast-synthesized small subunits. Arrow 1 indicates the rates of engagement of the RbcS mRNA with the chloroplast ribosomes and its subsequent translation. The arrows labeled 2 indicate possible access routes of the newly synthesized small subunits to the Rubisco assembly pathway. See text for details. Chaperone complexes are indicated by the paired bracket-shaped symbols. BSD2, product of the BUNDLE SHEATH DEFECTIVE 2 gene (); Cpn60 and Cpn21, chloroplast chaperonins 60 and 21; DnaJ, Hsp70, GrpE, and ClpC, chaperone proteins thought to be involved in import and assembly of Rubisco (; ); LSu and SSu, large and small subunits of Rubisco; Nα-methylase, enzyme responsible for methylating the α-amino group at the N terminus of the mature small subunit after cleavage of the transit peptide (; ); SPP, stromal processing peptidase; TIC and TOC, translocons of the inner and outer chloroplast membranes (); tp, transit peptide.
Paper: The Gene for the Ribulose-1,5-Bisphosphate Carboxylase/Oxygenase (Rubisco) Small Subunit Relocated to the Plastid Genome of Tobacco Directs the Synthesis of Small Subunits That Assemble into Rubisco. Spencer M. Whitney, et al. Plant Cell. 2001 Jan;13(1):193-206. PMC102209, Figure 7
Pathway figure: The Gene for the Ribulose-1,5-Bisphosphate Carboxylase/Oxygenase (Rubisco) Small Subunit Relocated to the Plastid Genome of Tobacco Directs the Synthesis of Small Subunits That Assemble into Rubisco
